Pathway figure: Model depicting how the Wg signal controls phosphorylation-dependent degradation of Arm
Paper: Biochemical Characterization of the Drosophila Wingless Signaling Pathway Based on RNA Interference. Hiroko Matsubayashi, et al. Mol Cell Biol. 2004 Mar;24(5):2012-2024. PMC350544, F11
Automatic matches of the figure's words to Drosophila melanogaster gene names (unchecked): dsh, CkIalpha, arm, wg, ck

Caption: Model depicting how the Wg signal controls phosphorylation-dependent degradation of Arm. Daxin assembles Zw3, CKIα, Dsh, PP2A-C, and Arm in close proximity. Drosophila APC is not shown in this figure because the present study does not deal with this protein. CKIα constitutively primes Arm phosphorylation at Ser56. In the absence of Wg, Zw3 recognizes this priming phosphate then sequentially phosphorylates Thr52, Ser48, and Ser44. The latter two phosphorylations are required for the binding of an F-box protein, Slimb, that targets Arm for ubiquitination and degradation. PP2A-C appears to counteract the CKIα-mediated-phosphorylation of Arm, as well as the Zw3-mediated phosphorylation of Arm and Daxin. Although its molecular mechanism is unknown, the binding of Wg to the Dfrizzled2-Arrow receptor complex is speculated to induce conformational changes in Dsh that prevent Zw3 from phosphorylating Arm at Thr52, Ser48, and Ser44 on the one hand and elicit CKIα-mediated phosphorylation of Dsh itself on the other. However, CKIα-mediated Arm phosphorylation at Ser56 is not affected by Wg signaling. The mechanism by which Wg signaling counteracts Zw3-mediated phosphorylation of Arm is poorly understood, but the present study ruled out both Ser9 phosphorylation-induced inactivation of Zw3 kinase (Fig. ) and the involvement of PP2A (Fig. ). In this process, Frat/GBP has been proposed to evoke the dissociation of GSK-3β from Axin in vertebrates (, , ). However, Drosophila has no apparent Frat/GBP counterpart. Wnt/Wg signaling also diminishes GSK-3β/Zw3-mediated phosphorylation of Axin/Daxin (Fig. ), which appears to lower Axin/Daxin's affinity to β-catenin () and Zw3 (), which were shown to stimulate the release of β-catenin from the degradation complex and speculated to reduce Arm phosphorylation, respectively. In Drosophila, it still remains unclear whether Wg-induced phosphorylation of Dsh by CKIα is essential for normal Wg signal transduction. However, in vertebrates Wnt-induced Dvl/Xdsh phosphorylation by CKIɛ has been shown to enhance the binding of Frat/GBP to Dvl/Xdsh that promotes the disintegration of the β-catenin destruction complex, which eventually leads to activation of the Wnt pathway (, ).
